Pathway figure: The mechanism for schematic diagram of pathological cardiac hypertrophy induced by TRPV3 activation
Paper: Activation of transient receptor potential vanilloid 3 channel (TRPV3) aggravated pathological cardiac hypertrophy via calcineurin/NFATc3 pathway in rats. Qianhui Zhang, et al. J Cell Mol Med. 2018 Dec;22(12):6055-6067. PMC6237578, F7
Candidate Homo sapiens genes, from OCR of the figure and alias matching: PPP3CA, TRPV3, PPP3CC, KRIT1, PPP3R2, PPP3R1, NFATC3, PPP3CB

Caption: The mechanism for schematic diagram of pathological cardiac hypertrophy induced by TRPV3 activation. Under a variety of pathological stimuli, TRPV3 is activated, which in turn accelerates intracellular Ca2+ level in cardiac myocyte, further results in an increase in calcineurin/NFATc3 signalling pathway, and eventually leads to cardiac hypertrophy
